Proposed model of how 4-1BB signaling enhances the anti-tumor activity of 2028Z CAR-T cells
4-1BB Signaling Boosts the Anti-Tumor Activity of CD28-Incorporated 2nd Generation Chimeric Antigen Receptor-Modified T Cells. Qiang Dai, et al. Front Immunol. 2020;11:539654. PMC7691374, F6

Proposed model of how 4-1BB signaling enhances the anti-tumor activity of 2028Z CAR-T cells. The NF-κB pathway is more active in 2028Z-4-1BB CAR-T cells than in 2028Z CAR-T cells. The expression of exhaustion marker PD-1 and pro-apoptotic active Caspase-3 is reduced in 2028Z-4-1BB CAR-T cells, compared with 2028Z CAR-T cells. These molecular mechanisms lead to enhanced proliferation, cytotoxicity ability, and anti-tumor activity of 2028Z-4-1BB CAR-T cells.
